Left side:
- N-(9Z-octadecenoyl)-sphing-4-enine-1-phosphate [N-oleoylsphingosine 1-phosphate(2−)] (inside): CHEBI:85378; formula C36H68NO6P, charge -2; SMILES CCCCCCCC/C=C\CCCCCCCC(=O)N[C@@H](COP(=O)([O-])[O-])[C@H](O)/C=C/CCCCCCCCCCCCC
Right side:
- N-(9Z-octadecenoyl)-sphing-4-enine-1-phosphate [N-oleoylsphingosine 1-phosphate(2−)] (outside): CHEBI:85378; formula C36H68NO6P, charge -2; SMILES CCCCCCCC/C=C\CCCCCCCC(=O)N[C@@H](COP(=O)([O-])[O-])[C@H](O)/C=C/CCCCCCCCCCCCC
Reaction SMILES (left to right): CCCCCCCC/C=C\CCCCCCCC(=O)N[C@@H](COP(=O)([O-])[O-])[C@H](O)/C=C/CCCCCCCCCCCCC>>CCCCCCCC/C=C\CCCCCCCC(=O)N[C@@H](COP(=O)([O-])[O-])[C@H](O)/C=C/CCCCCCCCCCCCC
Status: approved, transport across a membrane, chemically balanced.

Enzymes curated in Swiss-Prot (7 proteins, 7 organisms):
- Homo sapiens (Human): CPTP, Ceramide-1-phosphate transfer protein (Q5TA50; physiological direction left-to-right; experimental; PMID:23863933)
- Bos taurus (Bovine): CPTP, Ceramide-1-phosphate transfer protein (Q0VCQ0; physiological direction left-to-right; by similarity)
- Danio rerio (Zebrafish) (Brachydanio rerio): cptp, Ceramide-1-phosphate transfer protein (Q6DBQ8; physiological direction left-to-right; by similarity)
- Mus musculus (Mouse): Cptp, Ceramide-1-phosphate transfer protein (Q8BS40; physiological direction left-to-right; by similarity)
- Rattus norvegicus (Rat): Cptp, Ceramide-1-phosphate transfer protein (Q5XIS2; physiological direction left-to-right; by similarity)
- Xenopus laevis (African clawed frog): cptp, Ceramide-1-phosphate transfer protein (Q5HZ92; physiological direction left-to-right; by similarity)
- Xenopus tropicalis (Western clawed frog) (Silurana tropicalis): cptp, Ceramide-1-phosphate transfer protein (Q66JG2; physiological direction left-to-right; by similarity)

Literature: PMID:23863933

These participants make up RHEA:45688: N-(9Z-octadecenoyl)-sphing-4-enine-1-phosphate(in) = N-(9Z-octadecenoyl)-sphing-4-enine-1-phosphate(out)
Specific form of: an N-acylsphing-4-enine 1-phosphate(in) = an N-acylsphing-4-enine 1-phosphate(out) (RHEA:38955)
